# phytochrome E
KEGG ortholog K12123
Symbol: PHYE

Functional classification:
- KEGG Orthology (KO) > Not Included in Pathway or Brite > Unclassified: signaling and cellular processes > Signaling proteins

Genes in model organisms:
- Arabidopsis thaliana (thale cress): PHYE
